tardbpa (ZFIN:ZDB-GENE-031030-1)
GO-CAM causal activity model. Organism: Danio rerio.

Annotated activities:
- tardbpa acts causally upstream of or within skeletal muscle tissue development [PMID 23457265]
- tardbpa acts causally upstream of or within locomotory behavior [PMID 23427147]
- tardbpa acts causally upstream of or within axon extension [PMID 23457265]
- tardbpa acts causally upstream of or within neuromuscular junction development [PMID 30461368]
- tardbpa acts causally upstream of or within axonogenesis [PMID 23427147]
- tardbpa acts causally upstream of or within blood vessel morphogenesis [PMID 23457265]